A drug

Properties
Formula: C13H20NO2. Cl
Exact mass: 257.1183
Mol weight: 257.75

Efficacy
Antispasmodic

Name of this drug: Phenamacide hydrochloride
KEGG drug D08345
Also called: Aklonin (TN)

Cross-references
CAS: 31031-74-0
PubChem: 96025032
LigandBox: D08345
